Estrone
Anguilla japonica, Comparative Toxicogenomics Database, MeSH D004970

Interactions in context:
- CYP19A1 protein affects the chemical synthesis of Estrone (PMID 12568797)
